MNXR131620: pantothenate kinase

Reaction: N-Heptylpantothenamide + ATP = N-Heptylpantothenamide 4-phosphate + ADP
Not balanced or not checked.
Compounds:
- N-Heptylpantothenamide (MNXM1371386; sabiorkM:27505), C16H32N2O4, charge 0, SMILES CCCCCCCN=C(O)CCN=C(O)C(O)C(C)(C)CO
- ATP (MNXM3; chebi:30616), C10H12N5O13P3, charge -4, SMILES NC1=NC=NC2=C1N=CN2[C@@H]1O[C@H](COP(=O)([O-])OP(=O)([O-])OP(=O)([O-])[O-])[C@@H](O)[C@H]1O
- N-Heptylpantothenamide 4-phosphate (MNXM168564; sabiorkM:28190)
- ADP (MNXM40333; chebi:456216), C10H12N5O10P2, charge -3, SMILES NC1=NC=NC2=C1N=CN2[C@@H]1O[C@H](COP(=O)([O-])OP(=O)([O-])[O-])[C@@H](O)[C@H]1O
EC numbers: 2.7.1.33 (pantothenate kinase)

The same reaction in each source database:
- SABIO-RK 12944: ATP + N-Heptylpantothenamide = ADP + N-Heptylpantothenamide 4-phosphate
